Relations between molecules in a Homo sapiens pathway from NCI Pathway Interaction Database (part 2 of 2).
Pathway Commons derived these pairs by rule from the database's reactions. Any PMIDs belong to those reactions, and may not test the pair.

MAPK1 changes the state of FOS [PMID 7588633, 7816602, 10617617, 11739397, 12134156, 12972619 and 13 more]; JUN [PMID 1496019, 1922387, 7600582, 7737130, 7744008, 7992057 and 167 more].
MAPK3 changes the state of FOS [PMID 7588633, 7816602, 10617617, 11739397, 12134156, 12972619 and 14 more]; JUN [PMID 1496019, 1922387, 7600582, 7737130, 7744008, 7992057 and 167 more].
NHERF2 changes the state of AKT1 [PMID 1652056, 7637810, 7982920, 8052307, 8524413, 8617294 and 63 more]; PLCB3 [PMID 15143197]; RAC1 [PMID 1652056, 7627555, 7982920, 8052307, 9029085, 9307042 and 67 more].
PDPK1 changes the state of AKT1 [PMID 7637810, 8524413, 8617294, 8978681, 9065430, 9094314 and 1405 more].
PIK3C2B changes the state of PDPK1 [PMID 10551845].
PIK3CA changes the state of AKT1 [PMID 1374684, 1381348, 1652056, 2466336, 2833705, 7543144 and 701 more]; PDPK1 [PMID 1374684, 1381348, 1652056, 2466336, 2833705, 7543144 and 148 more]; PTK2 [PMID 7510708, 7527052, 8634433, 9388267, 9706149, 9755104 and 10 more]; RAC1 [PMID 1374684, 1381348, 1652056, 2466336, 2833705, 7543144 and 277 more]; RHOA [PMID 1374684, 1381348, 2466336, 2833705, 7543144, 7624799 and 135 more].
PIK3CB changes the state of AKT1 [PMID 1374684, 1381348, 1652056, 2466336, 2833705, 7543144 and 185 more]; PDPK1 [PMID 1374684, 1381348, 1652056, 2466336, 2833705, 7543144 and 147 more]; RAC1 [PMID 1374684, 1381348, 1652056, 2466336, 2833705, 7543144 and 194 more].
PIK3R1 changes the state of AKT1 [PMID 1372019, 1374684, 1381348, 1652056, 2466336, 2833705 and 1447 more]; PDPK1 [PMID 1372019, 1374684, 1381348, 1652056, 2466336, 2833705 and 153 more]; PTK2 [PMID 7510708, 7527052, 8634433, 10196194, 10807867, 16124896 and 7 more]; RAC1 [PMID 1372019, 1374684, 1381348, 1652056, 2466336, 2833705 and 351 more]; RHOA [PMID 1372019, 1374684, 1381348, 2466336, 2833705, 7479768 and 208 more].
Each of PLCB1, PLCB2, PLCB3 changes the state of ARFGAP1 [PMID 1319997, 1708307, 2558572, 3144974, 8125934, 8316840 and 21 more]; CALM1, CALM2, CALM3 [PMID 1319997, 1708307, 2558572, 3144974, 8125934, 8316840 and 23 more]; CHN2 [PMID 1319997, 1708307, 2558572, 3144974, 8125934, 8316840 and 21 more]; HRAS [PMID 1319997, 1379346, 1708307, 2558572, 3144974, 7637786 and 51 more]; KRAS [PMID 1319997, 1708307, 2558572, 3144974, 8125934, 8316840 and 23 more]; NFATC2 [PMID 1319997, 1708307, 2558572, 3144974, 8125934, 8316840 and 21 more]; NRAS [PMID 1319997, 1379346, 1708307, 2558572, 3144974, 8125934 and 31 more]; PRKCA [PMID 1319997, 1333955, 1374290, 1376928, 1599430, 1644792 and 68 more]; PRKCB [PMID 1319997, 1333955, 1374290, 1376928, 1599430, 1644792 and 60 more]; PRKCD [PMID 1319997, 1333955, 1374290, 1376928, 1599430, 1644792 and 69 more]; PRKCE [PMID 1319997, 1333955, 1374290, 1376928, 1599430, 1644792 and 60 more]; PRKCG [PMID 1319997, 1333955, 1374290, 1376928, 1599430, 1644792 and 51 more]; PRKCH [PMID 1319997, 1333955, 1374290, 1376928, 1599430, 1644792 and 48 more]; PRKCQ [PMID 1319997, 1333955, 1374290, 1376928, 1599430, 1644792 and 62 more]; PRRT2 [PMID 1319997, 1708307, 2558572, 3144974, 8125934, 8316840 and 22 more]; RASGRP1 [PMID 1319997, 1333955, 1374290, 1376928, 1599430, 1644792 and 63 more]; RASGRP2 [PMID 1319997, 1333955, 1374290, 1376928, 1599430, 1644792 and 57 more]; RRAS [PMID 1319997, 1708307, 2558572, 3144974, 8125934, 8316840 and 29 more]; TRPC3 [PMID 1319997, 1333955, 1374290, 1376928, 1599430, 1644792 and 58 more].
PLCG1 changes the state of ARFGAP1 [PMID 1319997, 1708307, 2558572, 3144974, 8125934, 8316840 and 23 more]; CALM1, CALM2, CALM3 [PMID 1319997, 1708307, 2558572, 3144974, 8125934, 8316840 and 25 more]; CHN2 [PMID 1319997, 1708307, 2558572, 3144974, 8125934, 8316840 and 23 more]; HRAS [PMID 1319997, 1379346, 1708307, 2558572, 3144974, 7637786 and 53 more]; KRAS [PMID 1319997, 1708307, 2558572, 3144974, 8125934, 8316840 and 25 more]; NFATC2 [PMID 1319997, 1708307, 2558572, 3144974, 8125934, 8316840 and 23 more]; NRAS [PMID 1319997, 1379346, 1708307, 2558572, 3144974, 8125934 and 33 more]; PRKCA [PMID 1319997, 1333955, 1644792, 1708307, 2550068, 2558572 and 62 more]; PRKCB [PMID 1319997, 1333955, 1644792, 1708307, 2550068, 2558572 and 54 more]; PRKCD [PMID 1319997, 1333955, 1644792, 1708307, 2550068, 2558572 and 63 more]; PRKCE [PMID 1319997, 1333955, 1644792, 1708307, 2550068, 2558572 and 54 more]; PRKCG [PMID 1319997, 1333955, 1644792, 1708307, 2550068, 2558572 and 45 more]; PRKCH [PMID 1319997, 1333955, 1644792, 1708307, 2550068, 2558572 and 42 more]; PRKCQ [PMID 1319997, 1333955, 1644792, 1708307, 2550068, 2558572 and 56 more]; PRRT2 [PMID 1319997, 1708307, 2558572, 3144974, 8125934, 8316840 and 24 more]; RASGRP1 [PMID 1319997, 1333955, 1644792, 1708307, 2550068, 2558572 and 57 more]; RASGRP2 [PMID 1319997, 1333955, 1644792, 1708307, 2550068, 2558572 and 51 more]; RRAS [PMID 1319997, 1708307, 2558572, 3144974, 8125934, 8316840 and 31 more]; TRPC3 [PMID 1319997, 1333955, 1644792, 1708307, 2550068, 2558572 and 52 more].
PLCG2 changes the state of ARFGAP1 [PMID 1319997, 1708307, 2558572, 3144974, 8125934, 8316840 and 21 more]; CALM1, CALM2, CALM3 [PMID 1319997, 1708307, 2558572, 3144974, 8125934, 8316840 and 23 more]; CHN2 [PMID 1319997, 1708307, 2558572, 3144974, 8125934, 8316840 and 21 more]; HRAS [PMID 1319997, 1379346, 1708307, 2558572, 3144974, 7637786 and 51 more]; KRAS [PMID 1319997, 1708307, 2558572, 3144974, 8125934, 8316840 and 23 more]; NFATC2 [PMID 1319997, 1708307, 2558572, 3144974, 8125934, 8316840 and 21 more]; NRAS [PMID 1319997, 1379346, 1708307, 2558572, 3144974, 8125934 and 31 more]; PRKCA [PMID 1319997, 1333955, 1334462, 1374290, 1376928, 1599430 and 71 more]; PRKCB [PMID 1319997, 1333955, 1334462, 1374290, 1376928, 1599430 and 63 more]; PRKCD [PMID 1319997, 1333955, 1334462, 1374290, 1376928, 1599430 and 72 more]; PRKCE [PMID 1319997, 1333955, 1334462, 1374290, 1376928, 1599430 and 63 more]; PRKCG [PMID 1319997, 1333955, 1374290, 1376928, 1599430, 1644792 and 51 more]; PRKCH [PMID 1319997, 1333955, 1374290, 1376928, 1599430, 1644792 and 48 more]; PRKCQ [PMID 1319997, 1333955, 1334462, 1374290, 1376928, 1599430 and 65 more]; PRRT2 [PMID 1319997, 1708307, 2558572, 3144974, 8125934, 8316840 and 22 more]; RASGRP1 [PMID 1319997, 1333955, 1334462, 1374290, 1376928, 1599430 and 66 more]; RASGRP2 [PMID 1319997, 1333955, 1334462, 1374290, 1376928, 1599430 and 60 more]; RRAS [PMID 1319997, 1708307, 2558572, 3144974, 8125934, 8316840 and 29 more]; TRPC3 [PMID 1319997, 1333955, 1334462, 1374290, 1376928, 1599430 and 61 more].
PRKCD changes the state of CASP3 [PMID 9765224, 9989825, 10936186, 12672908, 14505808, 14673001 and 40 more]; NFKB1 [PMID 9378980, 9973483, 10022265, 11961005, 15280372, 25523949]; NFKBIA [PMID 15280372, 21347231, 25523949]; RELA [PMID 9378980, 9973483, 10022265, 11961005, 15280372, 24759736 and 1 more].
PRKCQ changes the state of PTK2B [PMID 1883394, 8125934, 9846481, 10677043, 11287959, 11972023 and 13 more].
PTEN changes the state of AKT1 [PMID 1652056, 7637810, 7982920, 8052307, 8524413, 8617294 and 80 more]; PDPK1 [PMID 1652056, 7982920, 8052307, 8681945, 9029085, 9307042 and 31 more]; RAC1 [PMID 1652056, 7627555, 7982920, 8052307, 9029085, 9307042 and 67 more].
PTK2 changes the state of PXN [PMID 7493940, 7510708, 7527052, 7561682, 7615549, 7963537 and 100 more]; RAC1 [PMID 7479768, 7627555, 7721814, 7753201, 8643598, 8810315 and 157 more].
RAC1 changes the state of AKT1 [PMID 1374684, 1381348, 2466336, 2833705, 7543144, 7624799 and 134 more]; RHOA [PMID 1374684, 1381348, 2466336, 2833705, 7543144, 7624799 and 135 more].
RHOA changes the state of PIK3CB [PMID 8647803, 9305878, 9819398, 10506190, 12181443, 12393875]; PIK3R1 [PMID 1375946, 1381348, 1655887, 1718989, 7499247, 7509794 and 40 more].
SRC changes the state of AKT1 [PMID 1374684, 1381348, 1652056, 2466336, 2833705, 7543144 and 192 more]; PRKCD [PMID 1334462, 1708307, 2196173, 7499357, 7935392, 8125934 and 103 more]; PRRT2 [PMID 1708307, 8125934, 8316840, 8903320, 9115251, 9398617 and 15 more]; RAC1 [PMID 1374684, 1381348, 1652056, 2466336, 2833705, 7479768 and 323 more].
SYK changes the state of ARFGAP1 [PMID 1319997, 1708307, 2558572, 3144974, 8125934, 8316840 and 21 more]; CALM1, CALM2, CALM3 [PMID 1319997, 1708307, 2558572, 3144974, 8125934, 8316840 and 23 more]; CHN2 [PMID 1319997, 1708307, 2558572, 3144974, 8125934, 8316840 and 21 more]; HRAS [PMID 1319997, 1379346, 1708307, 2558572, 3144974, 7637786 and 51 more]; KRAS [PMID 1319997, 1708307, 2558572, 3144974, 8125934, 8316840 and 27 more]; NFATC2 [PMID 1319997, 1708307, 2558572, 3144974, 8125934, 8316840 and 21 more]; NRAS [PMID 1319997, 1379346, 1708307, 2558572, 3144974, 8125934 and 31 more]; PRKCA [PMID 1319997, 1374290, 1376928, 1599430, 1705565, 1708307 and 48 more]; PRKCB [PMID 1319997, 1374290, 1376928, 1599430, 1705565, 1708307 and 39 more]; PRKCD [PMID 1319997, 1374290, 1376928, 1599430, 1705565, 1708307 and 38 more]; PRKCE [PMID 1319997, 1374290, 1376928, 1599430, 1705565, 1708307 and 38 more]; PRKCG [PMID 1319997, 1374290, 1376928, 1599430, 1705565, 1708307 and 35 more]; PRKCH [PMID 1319997, 1374290, 1376928, 1599430, 1705565, 1708307 and 32 more]; PRKCQ [PMID 1319997, 1374290, 1376928, 1599430, 1705565, 1708307 and 38 more]; PRRT2 [PMID 1319997, 1708307, 2558572, 3144974, 8125934, 8316840 and 22 more]; RASGRP1 [PMID 1319997, 1374290, 1376928, 1599430, 1705565, 1708307 and 40 more]; RASGRP2 [PMID 1319997, 1374290, 1376928, 1599430, 1705565, 1708307 and 34 more]; RRAS [PMID 1319997, 1708307, 2558572, 3144974, 8125934, 8316840 and 29 more]; TRPC3 [PMID 1319997, 1374290, 1376928, 1599430, 1705565, 1708307 and 36 more].
TIAM1 changes the state of RAC1 [PMID 7479768, 7627555, 7721814, 7753201, 7980444, 8276860 and 220 more]; RHOA [PMID 7479768, 7721814, 7753201, 8276860, 8643598, 8810315 and 94 more].
TRPC3 changes the state of PTK2B [PMID 1883394, 8125934, 9846481, 10677043, 11287959, 11972023 and 12 more].
GSK3B controls phosphorylation of MAPT [PMID 7706316, 8318230, 8506352, 8858002, 8930358, 8999860 and 281 more].
LPAR1 controls phosphorylation of LYN [PMID 16687414]; NFKB1 [PMID 15280372]; PTK2B [PMID 16199135, 16452634]; PTK2 [PMID 7510708, 7527052, 8634433, 10196194, 10807867].
LPAR2 controls phosphorylation of LYN [PMID 16687414]; NFKB1 [PMID 15280372]; PTK2B [PMID 16199135, 16452634]; PTK2 [PMID 7510708, 7527052, 8634433, 10196194, 10807867]; TRIP6 [PMID 14688263, 15988003].
LPAR3 controls phosphorylation of LYN [PMID 16687414]; NFKB1 [PMID 15280372]; PTK2 [PMID 7510708, 7527052, 8634433, 10196194, 10807867].
PDPK1 controls phosphorylation of AKT1 [PMID 7637810, 8524413, 8617294, 8978681, 9065430, 9094314 and 1399 more].
PIK3CA controls phosphorylation of AKT1 [PMID 8524413, 8617294, 8978681, 9065430, 9108028, 9109420 and 540 more]; PTK2 [PMID 7510708, 7527052, 8634433, 10196194, 10807867].
PIK3CB controls phosphorylation of AKT1 [PMID 8524413, 8617294, 8978681, 9065430, 9108028, 9109420 and 14 more]; TIAM1 [PMID 9407095].
PIK3R1 controls phosphorylation of AKT1 [PMID 8524413, 8617294, 8978681, 9065430, 9108028, 9109420 and 1285 more]; PTK2 [PMID 7510708, 7527052, 8634433, 10196194, 10807867]; TIAM1 [PMID 9407095].
PRKCD controls phosphorylation of LYN [PMID 16687414]; NFKB1 [PMID 15280372].
PRKCE controls phosphorylation of TIAM1 [PMID 9407095].
PRRT2 controls phosphorylation of ADRA1B [PMID 10779388, 12880866]; PRKD1 [PMID 10644509].
PTK2 controls phosphorylation of PXN [PMID 7493940, 7510708, 7527052, 7561682, 7963537, 10807867 and 98 more].
PTK2B controls phosphorylation of GSK3B [PMID 10601262, 16452634]; PXN [PMID 7510708, 7527052, 7561682, 10807867, 16199135, 16945503].
RAC1 controls phosphorylation of AKT1 [PMID 8524413, 8617294, 8978681, 9065430, 9108028, 9109420 and 12 more].
SRC controls phosphorylation of TRIP6 [PMID 14688263, 15988003, 17591779, 20562096, 20876301, 21437283 and 3 more].
Each of LPAR1, LPAR2, LPAR3 controls transport of CXCL8; GAB1 [PMID 10551845]; LYN [PMID 16687414].
PDPK1 controls transport of AKT1 [PMID 8524413, 8617294, 8978681, 9065430, 9094314, 9108028 and 28 more].
PIK3CA controls transport of AKT1 [PMID 8524413, 8617294, 8978681, 9065430, 9108028, 9109420 and 15 more].
Each of PIK3CB, PIK3R1 controls transport of AKT1 [PMID 8524413, 8617294, 8978681, 9065430, 9108028, 9109420 and 14 more].
PRKCD controls transport of LYN [PMID 16687414].
RAC1 controls transport of AKT1 [PMID 8524413, 8617294, 8978681, 9065430, 9108028, 9109420 and 12 more].
EGFR controls expression of CXCL8 [PMID 16197369, 16289596, 16687414, 16908450].
FOS controls expression of CXCL8 [PMID 7510691, 16197369, 16809637, 16846747].
HBEGF controls expression of CXCL8 [PMID 16197369, 16289596, 16687414].
JUN controls expression of CXCL8 [PMID 7510691, 15256456, 16197369, 16809637, 16846747].
LPAR1 controls expression of MMP2 [PMID 15878967].
NFKB1 controls expression of CXCL8 [PMID 2663993, 2664463, 3260265, 8234276, 8413215, 8413306 and 15 more].
RELA controls expression of CXCL8 [PMID 2663993, 2664463, 3260265, 8234276, 8413215, 8413306 and 22 more].
Each of BCL6, BCR, CD79A, CD79B, EDNRA, EDNRB, GNA11, GNA14, GNA15, GNAQ, INPP5D controls production of 1D-myo-inositol 1,4,5-trisphosphate [PMID 1319997, 2558572, 3144974, 8474027, 15143197, 16452634 and 1 more].
Each of BLNK, BTK, LYN, SYK controls production of 1D-myo-inositol 1,4,5-trisphosphate [PMID 1319997, 1708307, 2558572, 3144974, 8125934, 8316840 and 20 more].
EDN1 controls production of 1D-myo-inositol 1,4,5-trisphosphate [PMID 1319997, 2558572, 3144974, 8474027, 11911850, 15143197 and 3 more].
Each of EGFR, GAB1, PIK3C2B controls production of 1-phosphatidyl-1D-myo-inositol 3,4,5-trisphosphate [PMID 10551845].
PIK3CA controls production of 1-phosphatidyl-1D-myo-inositol 3,4,5-trisphosphate [PMID 10508235, 10551845, 11406365, 12461567, 13678960, 15653324 and 7 more].
PIK3CB controls production of 1-phosphatidyl-1D-myo-inositol 3,4,5-trisphosphate [PMID 8246984, 10508235, 10551845, 11406365, 11752399, 11916960 and 9 more].
PIK3R1 controls production of 1-phosphatidyl-1D-myo-inositol 3,4,5-trisphosphate [PMID 10551845, 13678960, 19036708].
Each of PLCB1, PLCB2, PLCB3 controls production of 1D-myo-inositol 1,4,5-trisphosphate [PMID 1319997, 1328213, 1708307, 2558572, 3144974, 7683662 and 35 more].
PLCG1 controls production of 1D-myo-inositol 1,4,5-trisphosphate [PMID 1319997, 1708307, 2558572, 3144974, 7486687, 8050374 and 34 more].
PLCG2 controls production of 1D-myo-inositol 1,4,5-trisphosphate [PMID 1319997, 1708307, 2558572, 3144974, 8125934, 8316840 and 28 more].
PTEN controls production of 1-phosphatidyl-1D-myo-inositol 3,4,5-trisphosphate [PMID 10551845, 15653324, 17097148, 17373657, 17988211, 18651095].
Found in complexes with one another: GNAI1, GNB1, GNG2 [PMID 7972043, 9238069, 10518015, 15782186, 16099817, 16221676 and 2 more].
Found in complexes with one another: GNAI2, GNB1, GNG2 [PMID 16172123].
Found in complexes with one another: GNAI3, GNB1, GNG2.
Found in complexes with one another: GNAO1, GNB1, GNG2.
Found in complexes with one another: GNAZ, GNB1, GNG2.
Found in complexes with one another: EGFR, GAB1, PIK3CB, PIK3R1 [PMID 10372961, 10508235, 11114738, 13678960, 14681455, 15689573 and 7 more].
Found in complexes with one another: EGFR, HBEGF.
Found in complexes with one another: BCAR1, CRK, TRIP6 [PMID 11071869, 11146654, 17038317].
Found in complexes with one another: NFKB1, NFKBIA, RELA [PMID 9135156, 9556555, 9738011, 9751059, 11973130, 12620219 and 6 more].
Found in complexes with one another: FOS, JUN [PMID 7816143, 8628277, 9334186, 9443941, 9510247, 9732876 and 8 more].
Found in complexes with one another: GNA12, GNA13.
Found in complexes with one another: LPAR2, NHERF2 [PMID 15143197, 19293149].


Pathway: LPA receptor mediated events